MNXR132021: reaction in the MetaNetX namespace

Reaction: pool (MNXM162314) = Apaf-1-Caspase-9 complex (MNXM162931)
Not balanced or not checked.

The same reaction in each source database:
- SABIO-RK 13406: Apaf-1-Caspase-9 complex = pool
